Vps35 (MGI:MGI:1890467)
GO-CAM causal activity model. Organism: Mus musculus.

Annotated activities:
- Vps35 acts causally upstream of or within vacuolar protein processing [sequence alignment: PMID 11112353]
- Vps35 has protein binding; input Ptchd1 [physical interaction: PMID 29118110]
- Vps35 has protein binding; input Rabl2; occurs in testis [physical interaction: PMID 23055941]
- Vps35 has protein binding; input Vps26a [physical interaction: PMID 18656452]
- Vps35 has protein binding; input Tfrc [physical interaction: PMID 23416069]
- Vps35 has protein binding; input Gpr107 [physical interaction: PMID 24849652]
Other statements:
- Vps35 (located in endosome) [direct assay: PMID 26965651]
- Vps35 (located in membrane) [sequence alignment: PMID 11112353]
- Vps35 (located in postsynaptic density) [direct assay: PMID 17114649]
- Vps35 (located in synapse) [direct assay: PMID 29118110]